# DVU2423 regulon

Organism: Desulfovibrio vulgaris str. Miyazaki F
Source: RegPrecise 3
Regulator type: Transcription factor
Size: 6 genes in 2 operons
Method: comparative genomics reconstruction; positions are relative to the first gene's start codon

Regulated operons:
- DvMF_2974. Site: TAGTATCCTGCGGCATACCA at -73 (score 5). Genes: DvMF_2974: Transcriptional regulator, HxlR family.
- DVU2422-dmpI-DvMF_2977-DvMF_2978-DvMF_2979. Site: TGGTATGCCGCAGGATACTA at -235 (score 5). Genes: DVU2422 (DvMF_2975): Nitroreductase family protein; dmpI (DvMF_2976): 4-oxalocrotonate tautomerase (EC 5.3.2.-); DvMF_2977: NADH:flavin oxidoreductase/NADH oxidase; DvMF_2978: conserved hypothetical protein; DvMF_2979: NADPH-dependent FMN reductase.

Biological process: Nitrogen metabolism
Regulator family: HxlR
Regulator locus tag: DvMF_2974
Regulog: DVU2423 - Desulfovibrionales
